Left side:
- 2,3-di-(9Z)-octadecenoyl-sn-glycerol [2,3-dioleoyl-sn-glycerol]: CHEBI:75824; formula C39H72O5, charge 0; SMILES CCCCCCCC/C=C\CCCCCCCC(=O)OC[C@@H](CO)OC(=O)CCCCCCC/C=C\CCCCCCCC
- (9Z)-octadecenoyl-CoA [oleoyl-CoA(4−)]: CHEBI:57387; formula C39H64N7O17P3S, charge -4; SMILES CCCCCCCC/C=C\CCCCCCCC(=O)SCCNC(=O)CCNC(=O)[C@H](O)C(C)(C)COP(=O)([O-])OP(=O)([O-])OC[C@H]1O[C@@H](n2cnc3c(N)ncnc32)[C@H](O)[C@@H]1OP(=O)([O-])[O-]
Right side:
- 1,2,3-tri-(9Z-octadecenoyl)-glycerol [triolein]: CHEBI:53753; formula C57H104O6, charge 0; SMILES CCCCCCCC/C=C\CCCCCCCC(=O)OCC(COC(=O)CCCCCCC/C=C\CCCCCCCC)OC(=O)CCCCCCC/C=C\CCCCCCCC
- CoA [coenzyme A(4−)]: CHEBI:57287; formula C21H32N7O16P3S, charge -4; SMILES CC(C)(COP(=O)([O-])OP(=O)([O-])OC[C@H]1O[C@@H](n2cnc3c(N)ncnc32)[C@H](O)[C@@H]1OP(=O)([O-])[O-])[C@@H](O)C(=O)NCCC(=O)NCCS
Reaction SMILES (left to right): CCCCCCCC/C=C\CCCCCCCC(=O)OC[C@@H](CO)OC(=O)CCCCCCC/C=C\CCCCCCCC.CCCCCCCC/C=C\CCCCCCCC(=O)SCCNC(=O)CCNC(=O)[C@H](O)C(C)(C)COP(=O)([O-])OP(=O)([O-])OC[C@H]1O[C@@H](N2C=NC3=C2N=CN=C3N)[C@H](O)[C@@H]1OP(=O)([O-])[O-]>>CCCCCCCC/C=C\CCCCCCCC(=O)OCC(COC(=O)CCCCCCC/C=C\CCCCCCCC)OC(=O)CCCCCCC/C=C\CCCCCCCC.CC(C)(COP(=O)([O-])OP(=O)([O-])OC[C@H]1O[C@@H](N2C=NC3=C2N=CN=C3N)[C@H](O)[C@@H]1OP(=O)([O-])[O-])[C@@H](O)C(=O)NCCC(=O)NCCS
Status: approved, chemically balanced.

Enzymes curated in Swiss-Prot (14 proteins, 9 organisms):
- Mus musculus (Mouse): Dgat2, Diacylglycerol O-acyltransferase 2 (Q9DCV3; physiological direction left-to-right; experimental; PMID:23066022); Dgat1, Diacylglycerol O-acyltransferase 1 (Q9Z2A7; physiological direction left-to-right; experimental; PMID:23066022)
- Bos taurus (Bovine): DGAT2, Diacylglycerol O-acyltransferase 2 (Q70VZ8; physiological direction left-to-right; by similarity); DGAT1, Diacylglycerol O-acyltransferase 1 (Q8MK44; physiological direction left-to-right; by similarity)
- Chlorocebus aethiops (Green monkey) (Cercopithecus aethiops): DGAT1, Diacylglycerol O-acyltransferase 1 (Q9GMF1; physiological direction left-to-right; by similarity)
- Danio rerio (Zebrafish) (Brachydanio rerio): dgat2, Diacylglycerol O-acyltransferase 2 (Q4V9F0; physiological direction left-to-right; by similarity)
- Dictyostelium discoideum (Social amoeba): dgat2, Diacylglycerol O-acyltransferase 2 (Q54GC1; physiological direction left-to-right; by similarity); dgat1, Diacylglycerol O-acyltransferase 1 (Q55BH9; physiological direction left-to-right; by similarity)
- Homo sapiens (Human): DGAT1, Diacylglycerol O-acyltransferase 1 (O75907; physiological direction left-to-right; by similarity); DGAT2, Diacylglycerol O-acyltransferase 2 (Q96PD7; physiological direction left-to-right; by similarity)
- Rattus norvegicus (Rat): Dgat2, Diacylglycerol O-acyltransferase 2 (Q5FVP8; physiological direction left-to-right; by similarity); Dgat1, Diacylglycerol O-acyltransferase 1 (Q9ERM3; physiological direction left-to-right; by similarity)
- Xenopus laevis (African clawed frog): dgat2, Diacylglycerol O-acyltransferase 2 (Q6PAZ3; physiological direction left-to-right; by similarity)
- Xenopus tropicalis (Western clawed frog) (Silurana tropicalis): dgat2, Diacylglycerol O-acyltransferase 2 (Q6P342; physiological direction left-to-right; by similarity)

Literature: PMID:23066022

These participants make up RHEA:38439: 2,3-di-(9Z)-octadecenoyl-sn-glycerol + (9Z)-octadecenoyl-CoA = 1,2,3-tri-(9Z-octadecenoyl)-glycerol + CoA
Specific form of: di-(9Z)-octadecenoylglycerol + (9Z)-octadecenoyl-CoA = 1,2,3-tri-(9Z-octadecenoyl)-glycerol + CoA (RHEA:45780)
